C1z-C1z:C5x+*-*+O7x:C1a+C1x+O2x-C1a+C1x+O2x; C5x-C7x:C1z+*-*+O7x:C1x+O5x-C1x+O6a
KEGG reaction class RC00827 (atom-type changes at the reaction centre, the different atoms and the matched atoms)

## Substrate-product pairs
  6-Oxocineole / 1,6,6-Trimethyl-2,7-dioxabicyclo[3.2.2]nonan-3-one

## Reactions
  6-Oxocineole + Oxygen + NADPH + H+ <=> 1,6,6-Trimethyl-2,7-dioxabicyclo[3.2.2]nonan-3-one + NADP+ + H2O (R02995)

## Pathways
  Monoterpenoid biosynthesis (rn00902)
  Biosynthesis of secondary metabolites (rn01110)
